MIBiG BGC0001831: alkylpyrone-407, alkylpyrone-393

Organism: Myxococcus xanthus DK 1622 (NCBI taxon 246197)
Biosynthetic class: PKS
Locus: CP000113.1, positions 8162481-8168774. Evidence linking the locus to the compound: Gene expression correlated with compound production
Annotation: completeness complete, quality questionable.

Compounds
- alkylpyrone-407: C25H42O4, 406.3083 Da; SMILES CC(C)CCCCCCCCCCCCCC(C(C)C(O1)=CC(O)=C(C)C1=O)=O; structure evidence: NMR
- alkylpyrone-393: C24H40O4, 392.2927 Da; SMILES CC(C)CCCCCCCCCCCCC(C(C)C(O1)=CC(O)=C(C)C1=O)=O; structure evidence: NMR

Genes, in cluster order
- MXAN_6634 (ABF91179.1; 424 aa, - strand): conserved hypothetical protein
- MXAN_6635 (ABF92878.1; 365 aa, - strand): monooxygenase, FAD-binding. predicted role: biosynthetic, additional
- MXAN_6636 (ABF92798.1; 592 aa, - strand): AMP-binding protein. predicted role: biosynthetic, additional; domain order CAL_domain
- acp (MXAN_6637, ABF91660.1; 85 aa, - strand): acyl carrier protein. predicted role: biosynthetic, additional; domain order PP-binding
- MXAN_6638 (ABF90016.1; 210 aa, - strand): conserved hypothetical protein. predicted role: biosynthetic, additional
- MXAN_6639 (ABF87000.1; 360 aa, - strand): chalcone/stilbene synthase family protein. predicted role: biosynthetic; domains Chal_sti_synt_N, Chal_sti_synt_C

References: PMID 30506464